Ufc1 (MGI:MGI:1913405)
GO-CAM causal activity model. Organism: Mus musculus.

Annotated activities:
- Ufc1 acts causally upstream of or within protein ufmylation [PMID 23152784]
- Ufc1 acts causally upstream of or within response to endoplasmic reticulum stress [PMID 23152784]
- Ufc1 has protein binding [PMID 11591653]